Pcdhb15
Organism: Mus musculus

Ligands in cell-cell communication lists:
- Pcdhb15: listed by CellChatDB v2, ConnectomeDB2025; PCDH signalling; cell-cell contact; PMID 35253643, 32694982, 25171406